1-(11Z,14Z,17Z-eicosatrienoyl)-2-(9Z,12Z,15Z-octadecadienoyl)-sn-glycero-3-phosphoserine (cpd25240) in ModelSEED biochemistry

formula C44H73NO10P, charge -1, mass 807.0; SMILES CC/C=C\C/C=C\C/C=C\CCCCCCCCCC(=O)OC[C@H](COP(=O)([O-])OC[C@H]([NH3+])C(=O)[O-])OC(=O)CCCCCCC/C=C\C/C=C\C/C=C\CC; InChIKey NGXDZRGVXNXWSW-XZLNVBFJSA-M

Synonyms: 1-(11Z,14Z,17Z-icosatrienoyl)-2-(9Z,12Z,15Z-octadecadienoyl)-sn-glycero-3-phosphoserine; 1-20:3-2-18:3-phosphatidylserine; 20:3-18:3-PS; phosphatidyl-L-serine (1-20:3-2-18:3)

MetaCyc CPD-8403

Formed in:
- H2O [inside] + ATP [inside] + 1-(11Z,14Z,17Z-eicosatrienoyl)-2-(9Z,12Z,15Z-octadecadienoyl)-sn-glycero-3-phosphoserine [inside] => ADP [inside] + Phosphate [inside] + H+ [inside] + 1-(11Z,14Z,17Z-eicosatrienoyl)-2-(9Z,12Z,15Z-octadecadienoyl)-sn-glycero-3-phosphoserine [outside] (rxn18331, EC 3.6.3.1)
- L-Serine + 1-(11Z,14Z,17Z-eicosatrienoyl)-2-(9Z,12Z,15Z-octadecatrienoyl)-sn-glycero-3-phosphoethanolamine <=> Aminoethanol + 1-(11Z,14Z,17Z-eicosatrienoyl)-2-(9Z,12Z,15Z-octadecadienoyl)-sn-glycero-3-phosphoserine (rxn23692, EC 2.7.8.29)
Consumed in:
- H+ + 1-(11Z,14Z,17Z-eicosatrienoyl)-2-(9Z,12Z,15Z-octadecadienoyl)-sn-glycero-3-phosphoserine => CO2 + 1-(11Z,14Z,17Z-eicosatrienoyl)-2-(9Z,12Z,15Z-octadecatrienoyl)-sn-glycero-3-phosphoethanolamine (rxn36975, EC 4.1.1.65)